Organism: Methanosarcina acetivorans (strain ATCC 35395 / DSM 2834 / JCM 12185 / C2A)

Member: Digeranylgeranylglyceryl phosphate synthase, gene MA_0961, UniProt Q8TS44, EC 2.5.1.42
  sn-3-O-(geranylgeranyl)glycerol 1-phosphate + (2E,6E,10E)-geranylgeranyl diphosphate = 2,3-bis-O-(geranylgeranyl)-sn-glycerol 1-phosphate + diphosphate [RHEA:18109]
  Cofactors: Mg(2+)
  Location: Cell membrane; Multi-pass membrane protein
  Evidence for the pathway: by sequence model
Member: Digeranylgeranylglycerophospholipid reductase, gene MA_1484, UniProt Q8TQQ6, EC 1.3.7.11
  a 2,3-bis-O-(geranylgeranyl)-sn-glycerol 1-phospholipid + 8 reduced 2[4Fe-4S]-[ferredoxin] + 16 H(+) => a 2,3-bis-O-phytanyl-sn-glycerol 1-phospholipid + 8 oxidized 2[4Fe-4S]-[ferredoxin] [RHEA:54324] PMID:24214941
  2,3-bis-O-(geranylgeranyl)-sn-glycerol 1-phosphate + 8 reduced 2[4Fe-4S]-[ferredoxin] + 16 H(+) => 2,3-bis-O-(phytanyl)-sn-glycerol 1-phosphate + 8 oxidized 2[4Fe-4S]-[ferredoxin] [RHEA:36159] PMID:24214941
  a 2,3-bis-O-(geranylgeranyl)-sn-glycerol 1-phospholipid + 8 AH2 => a 2,3-bis-O-phytanyl-sn-glycerol 1-phospholipid + 8 A [RHEA:64376]
  CDP-2,3-bis-O-(geranylgeranyl)-sn-glycerol + 8 AH2 => CDP-2,3-bis-O-(phytanyl)-sn-glycerol + 8 A [RHEA:84207]
  archaetidylserine + 8 AH2 => 2,3-bis-O-phytanyl-sn-glycero-3-phospho-L-serine + 8 A [RHEA:84215]
  Cofactors: FAD
  Evidence for the pathway: curator inference (PMID:24214941)
Member: Ferredoxin, gene MA_1485, UniProt Q8TQQ5
  Cofactors: [4Fe-4S] cluster
  Function: Ferredoxin that is the specific electron donor for the geranylgeranyl reductase GGR involved in the biosynthesis of archaeal membrane lipids.
  Evidence for the pathway: curator inference (PMID:24214941)
Member: Geranylgeranylglyceryl phosphate synthase, gene MA_3969, UniProt Q8TJ20, EC 2.5.1.41
  sn-glycerol 1-phosphate + (2E,6E,10E)-geranylgeranyl diphosphate = sn-3-O-(geranylgeranyl)glycerol 1-phosphate + diphosphate [RHEA:23404]
  Cofactors: Mg(2+)
  Location: Cytoplasm
  Function: Prenyltransferase that catalyzes the transfer of the geranylgeranyl moiety of geranylgeranyl diphosphate (GGPP) to the C3 hydroxyl of sn-glycerol-1-phosphate (G1P). This reaction is the first ether-bond-formation step in the biosynthesis of archaeal membrane lipids.
  Evidence for the pathway: by sequence model
Member: CDP-archaeol synthase, gene carS (MA_3306), UniProt Q8TKT8, EC 2.7.7.67
  2,3-bis-O-(geranylgeranyl)-sn-glycerol 1-phosphate + CTP + H(+) = CDP-2,3-bis-O-(geranylgeranyl)-sn-glycerol + diphosphate [RHEA:25690]
  Cofactors: Mg(2+)
  Location: Cell membrane; Multi-pass membrane protein
  Evidence for the pathway: by sequence model
Member: Glycerol-1-phosphate dehydrogenase [NAD(P)+], gene egsA (MA_3686), UniProt Q8TJU1, EC 1.1.1.261
  sn-glycerol 1-phosphate + NAD(+) = dihydroxyacetone phosphate + NADH + H(+) [RHEA:21412]
  sn-glycerol 1-phosphate + NADP(+) = dihydroxyacetone phosphate + NADPH + H(+) [RHEA:21416]
  Cofactors: Zn(2+)
  Location: Cytoplasm
  Evidence for the pathway: by sequence model

Pathway: glycerophospholipid metabolism (membrane lipid metabolism) in Methanosarcina acetivorans (strain ATCC 35395 / DSM 2834 / JCM 12185 / C2A).
